Candidate Homo sapiens genes, from OCR of the figure and alias matching: SLC26A4

Caption: The crocin biosynthetic pathways in C. sativus and G. jasminoides. The precursors of carotenoids are generated via the 2-C-methyl-D-erythritol 4-phosphate (MEP) pathway. The enzymes marked in green are known enzymes from the upstream carotenoid biosynthetic pathway, and those in red and purple are identified from C. sativus and G. jasminoides, respectively. GGPPS, geranylgeranyl diphosphate synthase; PSY, phytoene synthase; PDS, phytoene desaturase; Z-ISO, ζ-carotene isomerase; ZDS, ζ-carotene desaturase; CRTISO, carotenoid isomerase; LCYB, lycopene β-cyclase; BHY, β-carotene hydrolase; CCD, carotenoid cleavage dioxygenase; ALDH, aldehyde dehydrogenase; UGT, UDP-glucosyltransferase. Information on these enzymes can be found in . (For interpretation of the references to color in this figure legend, the reader is referred to the web version of this article.)
Paper: Prospects and progress on crocin biosynthetic pathway and metabolic engineering. Taoli Liu, et al. Comput Struct Biotechnol J. 2020;18:3278-3286. PMC7653203, F1
Pathway figure: Crocin biosynthetic pathways in C
